Organism: Geotalea uraniireducens (strain Rf4) (Geobacter uraniireducens)

Member: D-alanine--D-alanine ligase, gene ddl (Gura_3971), UniProt A5G8J7, EC 6.3.2.4
  2 D-alanine + ATP = D-alanyl-D-alanine + ADP + phosphate + H(+) [RHEA:11224]
  Cofactors: Mg(2+), Mn(2+)
  Location: Cytoplasm
  Evidence for the pathway: by sequence model
Member: UDP-N-acetylglucosamine 1-carboxyvinyltransferase, gene murA (Gura_4059), UniProt A5G8T5, EC 2.5.1.7
  phosphoenolpyruvate + UDP-N-acetyl-alpha-D-glucosamine = UDP-N-acetyl-3-O-(1-carboxyvinyl)-alpha-D-glucosamine + phosphate [RHEA:18681]
  Location: Cytoplasm
  Function: Cell wall formation. Adds enolpyruvyl to UDP-N-acetylglucosamine.
  Evidence for the pathway: by sequence model
Member: UDP-N-acetylenolpyruvoylglucosamine reductase, gene murB (Gura_3972), UniProt A5G8J8, EC 1.3.1.98
  UDP-N-acetyl-alpha-D-muramate + NADP(+) = UDP-N-acetyl-3-O-(1-carboxyvinyl)-alpha-D-glucosamine + NADPH + H(+) [RHEA:12248]
  Cofactors: FAD
  Location: Cytoplasm
  Function: Cell wall formation.
  Evidence for the pathway: by sequence model
Member: UDP-N-acetylmuramate--L-alanine ligase, gene murC (Gura_3973), UniProt A5G8J9, EC 6.3.2.8
  UDP-N-acetyl-alpha-D-muramate + L-alanine + ATP = UDP-N-acetyl-alpha-D-muramoyl-L-alanine + ADP + phosphate + H(+) [RHEA:23372]
  Location: Cytoplasm
  Evidence for the pathway: by sequence model
Member: UDP-N-acetylmuramoylalanine--D-glutamate ligase, gene murD (Gura_3976), UniProt A5G8K2, EC 6.3.2.9
  UDP-N-acetyl-alpha-D-muramoyl-L-alanine + D-glutamate + ATP = UDP-N-acetyl-alpha-D-muramoyl-L-alanyl-D-glutamate + ADP + phosphate + H(+) [RHEA:16429]
  Location: Cytoplasm
  Evidence for the pathway: by sequence model
Member: UDP-N-acetylglucosamine--N-acetylmuramyl-(pentapeptide) pyrophosphoryl-undecaprenol N-acetylglucosamine transferase, gene murG (Gura_3974), UniProt A5G8K0, EC 2.4.1.227
  di-trans,octa-cis-undecaprenyl diphospho-N-acetyl-alpha-D-muramoyl-L-alanyl-D-glutamyl-meso-2,6-diaminopimeloyl-D-alanyl-D-alanine + UDP-N-acetyl-alpha-D-glucosamine = di-trans,octa-cis-undecaprenyl diphospho-[N-acetyl-alpha-D-glucosaminyl-(1->4)]-N-acetyl-alpha-D-muramoyl-L-alanyl-D-glutamyl-meso-2,6-diaminopimeloyl-D-alanyl-D-alanine + UDP + H(+) [RHEA:31227]
  Location: Cell inner membrane; Peripheral membrane protein; Cytoplasmic side
  Evidence for the pathway: by sequence model

Pathway: peptidoglycan biosynthesis (cell wall biogenesis) in Geotalea uraniireducens (strain Rf4) (Geobacter uraniireducens).
